Organism: Salmonella dublin (strain CT_02021853)

Sub-pathway: NAD(+) from deamido-NAD(+) (ammonia route)
Step 1 of 1: NH(3)-dependent NAD(+) synthetase, gene nadE (SeD_A2034), UniProt B5FJD0, EC 6.3.1.5
  deamido-NAD(+) + NH4(+) + ATP = AMP + diphosphate + NAD(+) + H(+) [RHEA:21188]
  Evidence for the pathway: by sequence model

Sub-pathway: nicotinate D-ribonucleotide from nicotinate
Step 1 of 1: Nicotinate phosphoribosyltransferase, gene pncB (SeD_A1073), UniProt B5FQ81, EC 6.3.4.21
  5-phospho-alpha-D-ribose 1-diphosphate + nicotinate + ATP + H2O = nicotinate beta-D-ribonucleotide + ADP + phosphate + diphosphate [RHEA:36163]
  Evidence for the pathway: by sequence model

Pathway: NAD(+) biosynthesis (cofactor biosynthesis) in Salmonella dublin (strain CT_02021853).
